Organism: Homo sapiens
Source: CORUM
Cell line: HeLa cells
Purification: cosedimentation through density gradient; chromatography technology
Reference: PMID 16713581

Subunits (2):
- XRCC5 (X-ray repair cross complementing 5): X-ray repair cross-complementing protein 5
- XRCC6 (X-ray repair cross complementing 6): X-ray repair cross-complementing protein 6

Complex: Ku antigen complex
In the absence of added DNA Ku70-Ku80 copurify without DNA-PKcs.
Synonyms: Ku70-Ku80 complex; Ku complex
Functions: DNA binding; nucleus; DNA repair; DNA damage response
